Organism: Nitrosococcus oceani (strain ATCC 19707 / BCRC 17464 / JCM 30415 / NCIMB 11848 / C-107)

Sub-pathway: L-valine from pyruvate
Step 2 of 4: Ketol-acid reductoisomerase (NADP(+)), gene ilvC (Noc_2518), UniProt Q3J875, EC 1.1.1.86
  (2R)-2,3-dihydroxy-3-methylbutanoate + NADP(+) = (2S)-2-acetolactate + NADPH + H(+) [RHEA:22068]
  (2R,3R)-2,3-dihydroxy-3-methylpentanoate + NADP(+) = (S)-2-ethyl-2-hydroxy-3-oxobutanoate + NADPH + H(+) [RHEA:13493]
  Cofactors: Mg(2+)
  Function: Involved in the biosynthesis of branched-chain amino acids (BCAA). Catalyzes an alkyl-migration followed by a ketol-acid reduction of (S)-2-acetolactate (S2AL) to yield (R)-2,3-dihydroxy-isovalerate. In the isomerase reaction, S2AL is rearranged via a Mg-dependent methyl migration to produce 3-hydroxy-3-methyl-2-ketobutyrate (HMKB). In the reductase reaction, this 2-ketoacid undergoes a metal-dependent reduction by NADPH to yield (R)-2,3-dihydroxy-isovalerate.
  Evidence for the pathway: by sequence model
Step 3 of 4: Dihydroxy-acid dehydratase, gene ilvD (Noc_2001), UniProt Q3J9N3, EC 4.2.1.9
  (2R)-2,3-dihydroxy-3-methylbutanoate => 3-methyl-2-oxobutanoate + H2O [RHEA:24809]
  (2R,3R)-2,3-dihydroxy-3-methylpentanoate => (S)-3-methyl-2-oxopentanoate + H2O [RHEA:27694]
  Cofactors: [2Fe-2S] cluster, Mg(2+)
  Function: Functions in the biosynthesis of branched-chain amino acids. Catalyzes the dehydration of (2R,3R)-2,3-dihydroxy-3-methylpentanoate (2,3-dihydroxy-3-methylvalerate) into 2-oxo-3-methylpentanoate (2-oxo-3-methylvalerate) and of (2R)-2,3-dihydroxy-3-methylbutanoate (2,3-dihydroxyisovalerate) into 2-oxo-3-methylbutanoate (2-oxoisovalerate), the penultimate precursor to L-isoleucine and L-valine, respectively.
  Evidence for the pathway: by sequence model

Pathway: L-valine biosynthesis (amino-acid biosynthesis) in Nitrosococcus oceani (strain ATCC 19707 / BCRC 17464 / JCM 30415 / NCIMB 11848 / C-107).
